Molybdopterin biosynthesis in Drosophila mojavensis (Fruit fly)

Class: Cofactor biosynthesis

Member: Molybdopterin synthase catalytic subunit, gene Mocs2B, UniProt B4KBH3, EC 2.8.1.12
  2 [molybdopterin-synthase sulfur-carrier protein]-C-terminal-Gly-aminoethanethioate + cyclic pyranopterin phosphate + H2O = molybdopterin + 2 [molybdopterin-synthase sulfur-carrier protein]-C-terminal Gly-Gly + 2 H(+) [RHEA:26333]
  Location: Cytoplasm
  Evidence for the pathway: by sequence model
Member: Adenylyltransferase and sulfurtransferase MOCS3, gene Uba4, UniProt B4KI53, EC 2.7.7.80, 2.8.1.11
  [molybdopterin-synthase sulfur-carrier protein]-C-terminal Gly-Gly + ATP + H(+) = [molybdopterin-synthase sulfur-carrier protein]-C-terminal Gly-Gly-AMP + diphosphate [RHEA:43616]
  [molybdopterin-synthase sulfur-carrier protein]-C-terminal Gly-Gly-AMP + S-sulfanyl-L-cysteinyl-[cysteine desulfurase] + AH2 = [molybdopterin-synthase sulfur-carrier protein]-C-terminal-Gly-aminoethanethioate + L-cysteinyl-[cysteine desulfurase] + A + AMP + 2 H(+) [RHEA:48612]
  Cofactors: Zn(2+)
  Location: Cytoplasm, cytosol
  Function: Plays a central role in 2-thiolation of mcm(5)S(2)U at tRNA wobble positions of cytosolic tRNA(Lys), tRNA(Glu) and tRNA(Gln). Also essential during biosynthesis of the molybdenum cofactor. Acts by mediating the C-terminal thiocarboxylation of sulfur carriers URM1 and MOCS2A. Its N-terminus first activates URM1 and MOCS2A as acyl-adenylates (-COAMP), then the persulfide sulfur on the catalytic cysteine is transferred to URM1 and MOCS2A to form thiocarboxylation (-COSH) of their C-terminus. The reaction probably involves hydrogen sulfide that is generated from the persulfide intermediate and that acts as a nucleophile towards URM1 and MOCS2A. Subsequently, a transient disulfide bond is formed. Does not use thiosulfate as sulfur donor; NFS1 probably acting as a sulfur donor for thiocarboxylation reactions.
  Evidence for the pathway: by sequence model
Member: Molybdenum cofactor sulfurase, gene mal, UniProt B4L340, EC 2.8.1.9
  Mo-molybdopterin + L-cysteine + AH2 = thio-Mo-molybdopterin + L-alanine + A + H2O [RHEA:42636]
  Cofactors: pyridoxal 5'-phosphate
  Function: Sulfurates the molybdenum cofactor. Sulfation of molybdenum is essential for xanthine dehydrogenase (XDH) and aldehyde oxidase (ADO) enzymes in which molybdenum cofactor is liganded by 1 oxygen and 1 sulfur atom in active form.
  Evidence for the pathway: by similarity
